Curated chemical-gene interactions, Comparative Toxicogenomics Database
Organism: Homo sapiens

The compound results in increased activity of protein:
- TRPA1 (PMID 30636360)

Interactions in context:
- 2-(1,3-dimethyl-2,6-dioxo-1,2,3,6-tetrahydro-7H-purin-7-yl)-N-(4-isopropylphenyl)acetamide inhibits the reaction [the compound results in increased activity of TRPA1 protein] (PMID 30636360)

Effects on cell and tissue processes:
- the compound results in decreased cell population proliferation, in K562 Cells (PMID 25239662)
- the compound inhibits the reaction [allyl isothiocyanate results in increased positive regulation of monoatomic ion transmembrane transport], in HEK293 Cells (PMID 30636360)
- the compound results in increased positive regulation of monoatomic ion transmembrane transport, in HEK293 Cells (PMID 30636360)
- 2-(1,3-dimethyl-2,6-dioxo-1,2,3,6-tetrahydro-7H-purin-7-yl)-N-(4-isopropylphenyl)acetamide inhibits the reaction [the compound results in increased positive regulation of release of sequestered calcium ion into cytosol], in HEK293 Cells (PMID 30636360)
- 2-(1,3-dimethyl-2,6-dioxo-1,2,3,6-tetrahydro-7H-purin-7-yl)-N-(4-isopropylphenyl)acetamide inhibits the reaction [the compound results in increased positive regulation of release of sequestered calcium ion into cytosol], in Lung, Fibroblasts (PMID 30636360)
- the compound results in increased positive regulation of release of sequestered calcium ion into cytosol, in HEK293 Cells (PMID 30636360)
- the compound results in increased positive regulation of release of sequestered calcium ion into cytosol, in Lung, Fibroblasts (PMID 30636360)
- TRPA1 promotes the reaction [the compound results in increased positive regulation of release of sequestered calcium ion into cytosol], in HEK293 Cells (PMID 30636360)

Compound: safranal (MeSH C087963)
